MNXR169633: reaction in the MetaNetX namespace

Reaction: H(+) (MNXM1) + octadecanoate (MNXM236) + sn-glycero-3-phospho-L-serine (MNXM741695) = 1-octadecanoyl-sn-glycero-3-phosphoserine (MNXM78757) + H2O (WATER)
Mass and charge balanced.

The same reaction in each source database:
- Rhea 51184: 1-octadecanoyl-sn-glycero-3-phosphoserine + H2O = sn-glycero-3-phospho-L-serine + octadecanoate + H(+)
